# hsa-miR-6756-3p

Organism: Mus musculus
Source: miRTarBase
Content: experimentally tested microRNA to target interactions; genes are those of the organism named

Weak evidence from HITS-CLIP聽, PMID 24038734 (1):
Ankle1
